Caption: aPathway A shows the formation of possible proximal epoxides (1) by cyt P450 followed by direct nucleophilic attack to form guanine adducts at the N2 position (2) or hydrolysis by epoxide hydrolase to form a diol product, and a second cyt P450-mediated epoxidation forming diol epoxides (3), and the final nucleophilic attack forming a guanine adduct at the N2 position (4). Pathway B shows the one-electron oxidation by cyt P450 to form the reactive cation radical (5) with subsequent nucleophilic attack on guanine (6) or adenine (7) forming adducts at the N7 position on the nucleobases.
Paper: Electrochemiluminescent Arrays for Cytochrome P450-Activated Genotoxicity Screening. DNA Damage from Benzo[a]pyrene Metabolites. Eli G. Hvastkovs, et al. Anal Chem. 2007 Mar 1;79(5):1897-1906. PMC2323608, SF3
Pathway figure: Electrochemiluminescent Arrays for Cytochrome P450-Activated Genotoxicity Screening. DNA Damage from Benzopyrene Metabolites
